MIBiG BGC0002225: aculene A, aculene B, aculene C, asperaculane A and 2 more

Organism: Aspergillus aculeatus ATCC 16872 (NCBI taxon 690307)
Biosynthetic class: terpene
Locus: KV878977.1, positions 1125505-1144430. Evidence linking the locus to the compound: Heterologous expression; Knock-out studies
Annotation: completeness unknown, quality questionable.

Compounds
aculene A: SMILES CCC1=CC(=O)[C@@]2(C1=CC=C(C[C@@H]2OC(=O)[C@@H]3CCCN3)C)C; database ids npatlas:NPA007875
aculene B: SMILES CCC1=CC(=O)[C@@]2([C@@H]1CC=C(C[C@@H]2OC(=O)[C@@H]3CCCN3)C)C; database ids npatlas:NPA018704
aculene C: SMILES CCC1=CC(=O)[C@@]2(C1=CC=C(C[C@@H]2O)C)C; database ids npatlas:NPA011710, pubchem:139586350
asperaculane A: SMILES C/C(=C\1/CC[C@@]2([C@@H]1CC=C(C[C@@H]2O)CO)C)/C(=O)O; database ids npatlas:NPA008625, pubchem:139585506
asperaculane B: SMILES CCC1=CC(=O)[C@@]2([C@@H]1CC=C(C[C@@H]2O)CO)C; database ids npatlas:NPA009665, pubchem:139585775
aculene D: SMILES CCC1=CC(=O)[C@@]2([C@@H]1CC=C(C[C@@H]2O)C)C; database ids pubchem:146672910

Genes, in cluster order
ASPACDRAFT_119783 (OJJ99912.1; 298 aa, + strand): hypothetical protein. predicted role: biosynthetic, additional; domains PhyH
ASPACDRAFT_29371 (OJJ99913.1; 1078 aa, + strand): hypothetical protein. predicted role: biosynthetic; domain order AMP-binding - PCP - Condensation_LCL
ASPACDRAFT_60731 (OJJ99914.1; 442 aa, - strand): hypothetical protein
ASPACDRAFT_60732 (OJJ99915.1; 514 aa, + strand): hypothetical protein. predicted role: biosynthetic, additional; domains p450
ASPACDRAFT_78840 (OJJ99916.1; 318 aa, + strand): hypothetical protein. predicted role: biosynthetic, additional; domains PF00561, Abhydrolase_6
ASPACDRAFT_78841 (OJJ99917.1; 495 aa, - strand): hypothetical protein. predicted role: biosynthetic, additional; domains p450
ASPACDRAFT_119792 (OJJ99918.1; 530 aa, + strand): hypothetical protein. predicted role: biosynthetic, additional; domains p450
ASPACDRAFT_43554 (OJJ99919.1; 448 aa, - strand): hypothetical protein. predicted role: biosynthetic, additional; domains PF00561

References: PMID 31618514